SLC16A7: pathway-derived functional interactions
Reactome functional interaction network. Organism: Homo sapiens.

SLC16A7 is functionally linked, without direction, to [same complex] EMB.